3-Oxoacyl-CoA (cpd11637) in ModelSEED biochemistry

formula C24H33N7O18P3RS, charge -4, mass 834.0; SMILES *C(=O)CC(=O)SCCNC(=O)CCNC(=O)[C@H](O)C(C)(C)COP(=O)([O-])OP(=O)([O-])OC[C@H]1O[C@@H](n2cnc3c(N)ncnc32)[C@H](O)[C@@H]1OP(=O)([O-])[O-]

Synonyms: RCOCH2CO-CoA; a 3-ketoacyl-CoA; a 3-oxo-acyl-CoA; a 3-oxoacyl-CoA; a beta-ketoacyl-CoA; a long-chain 3-oxo-fatty acyl-CoA; a very-long-chain 3-oxoacyl-CoA; beta-ketoacyl-CoA

KEGG C00264; MetaCyc 3-Oxoacyl-CoAs; ChEBI 136758, 90725, 90726; BiGG 3oacoa

Formed in:
- Acetyl-CoA + Acyl-CoA <=> CoA + 3-Oxoacyl-CoA (rxn05831, EC 2.3.1.16)
- NAD + (S)-3-Hydroxyacyl-CoA <=> NADH + H+ + 3-Oxoacyl-CoA (rxn06037, EC 1.1.1.-, 1.1.1.211)
- NADP + (R)-3-Hydroxyacyl-CoA <=> NADPH + H+ + 3-Oxoacyl-CoA (rxn06038, EC 1.1.1.330, 1.1.1.36)
- Succinyl-CoA + 3-Oxo acid <=> Succinate + 3-Oxoacyl-CoA (rxn06039, EC 2.8.3.5)
- H+ + Malonyl-CoA + Acyl-CoA <=> CoA + CO2 + 3-Oxoacyl-CoA (rxn16256, EC 2.3.1.-)
- Acetyl-CoA + an acyl-CoA <=> CoA + 3-Oxoacyl-CoA (rxn49421)
- NADP + a (3R)-3-hydroxyacyl-CoA <=> NADPH + H+ + 3-Oxoacyl-CoA (rxn49467)
- NAD + a (3S)-3-hydroxyacyl-CoA <=> NADH + H+ + 3-Oxoacyl-CoA (rxn49476)
- NAD + a (3R)-3-hydroxyacyl-CoA <=> NADH + H+ + 3-Oxoacyl-CoA (rxn50089)
- H+ + Malonyl-CoA + C26-CoA <=> CoA + CO2 + 3-Oxoacyl-CoA (rxn50092)
- H+ + Malonyl-CoA + an acyl-CoA <=> CoA + CO2 + 3-Oxoacyl-CoA (rxn52920)
- Acetyl-CoA + ACYL-COA <=> CoA + 3-Oxoacyl-CoA (rxn58454)
- Acetyl-CoA + S-(long-chain fatty acyl)-L-cysteine residue <=> 3-Oxoacyl-CoA + PROT-CYS (rxn60726)